# Beta-hexosaminidase subunit alpha (gene HEXA, UniProt P29416, HMDBP13568); also called Beta-N-acetylhexosaminidase subunit alpha, N-acetyl-beta-glucosaminidase subunit alpha, Hexosaminidase subunit A

Organism: Mus musculus
EC: 3.2.1.52
Specific function: Hydrolyzes the non-reducing end N-acetyl-D-hexosamine and/or sulfated N-acetyl-D-hexosamine of glycoconjugates, such as the oligosaccharide moieties from proteins and neutral glycolipids, or from certain mucopolysaccharides. The isozyme S is as active as the isozyme A on the anionic bis-sulfated glycans, the chondroitin-6-sulfate trisaccharide (C6S-3), and the dermatan sulfate pentasaccharide, and the sulfated glycosphingolipid SM2. The isozyme B does not hydrolyze each of these substrates, however hydrolyzes efficiently neutral oligosaccharide. Only the isozyme A is responsible for the degradation of GM2 gangliosides in the presence of GM2A.
Domains: Glyco_hydro_20 (PF00728), Glycohydro_20b2 (PF14845)

## Reactions
reaction R07809 (experimental data)

## Pathways
Amino sugar and nucleotide sugar metabolism (map00520); Glycosaminoglycan degradation (map00531); Glycosphingolipid biosynthesis - ganglio series (map00604); Glycosphingolipid biosynthesis - globo and isoglobo series (map00603); Lysosome (map04142); Other glycan degradation (map00511); Various types of N-glycan biosynthesis (map00513)

## Associated metabolites
Ganglioside GM2; Ganglioside GM3

## Gene Ontology
Biological process: sexual reproduction; lipid storage; adult walking behavior; skeletal system development; neuromuscular process controlling posture; cell morphogenesis involved in neuron differentiation; ganglioside catabolic process; glycosaminoglycan metabolic process; SMAD protein signal transduction; glycosaminoglycan biosynthetic process; locomotory behavior; neuromuscular process controlling balance; carbohydrate metabolic process; myelination; sensory perception of sound; lysosome organization
Cellular component: azurophil granule; membrane; lysosome; cytosol; intracellular membrane-bounded organelle
Molecular function: protein heterodimerization activity; acetylglucosaminyltransferase activity; beta-N-acetylhexosaminidase activity; N-acetyl-beta-D-galactosaminidase activity

## References
PMID 15489334, PMID 16141072, PMID 21183079, PMID 1379046, PMID 7833835, PMID 7959736, PMID 7896264